# Hypoxia-inducible transcription factor complex, HIF2
Organism: Homo sapiens
Complex Portal accession: CPX-2385
Also called: HIF2Alpha-HIF1Beta complex; HIF2A-HIF1B complex
Assembly: Heterodimer

A basic helix-loop-helix-PER-ARNT-SIM (bHLH-PAS) family transcription factor complex composed of a constitutively expressed HIF-beta subunit and an oxygen-regulated HIF-alpha subunit which mediates hypoxia-dependent transcription. Binds to core DNA sequence 5'-[AG]CGTG-3' within the hypoxia response element of target gene promoters. HIF-dependent transcription is activated by insulin and mediated by the PI3K-AKT and TOR pathways and regulates the transcription of genes involved in a multitude of processes including angiogenesis, erythropoiesis, cell proliferation/survival, glucose metabolism, and iron metabolism.

Properties: The alpha and beta subunits of HIF2 are similar in structure and both contain a bHLH domain that is responsible for DNA binding, a PAS domain facilitating asymetric heterodimerization, and a C-terminal domain which recruits transcriptional coregulatory proteins. The PAS domain is usually about 120 amino acids long and folds into five-stranded antiparallel beta-sheets flanked by several alpha-helices. The PAS domain of EPAS1 cooperates with the bHLH domains to establish DNA binding.

Gene Ontology: RNA polymerase II transcription regulator complex (GO:0090575); sequence-specific DNA binding (GO:0043565); DNA-binding transcription factor activity (GO:0003700); regulation of transcription by RNA polymerase II (GO:0006357); cellular response to hypoxia (GO:0071456)

Components:
ARNT (Aryl hydrocarbon receptor nuclear translocator, UniProt P27540), 1 copy
EPAS1 (Endothelial PAS domain-containing protein 1, UniProt Q99814), 1 copy

Reactome: R-HSA-1234130
PDB structures: 4GHI, 3F1N
Evidence: physical interaction evidence used in manual assertion (ECO:0000353); intact:EBI-16038074
References: PMID 27721191, PMID 30429208, PMID 23434853